# SFRS9 protein (gene SFRS9, UniProt A4FUC6, BMDBP01688)

Organism: Bos taurus
Type: enzyme
General function: Involved in nucleic acid binding

## Associated metabolites
trans-Aconitic acid